ik (ZFIN:ZDB-GENE-030131-960)
Organism: Danio rerio
Type: Gene Ontology causal activity model

Annotated activities:
- ik acts causally upstream of or within heart contraction [PMID 19064678]